Leu_leader regulon
Shewanella denitrificans OS217, RegPrecise 3

Biological process: Branched-chain amino acid biosynthesis
Regulator family: RF00512
Regulog: Leu_leader - Shewanellaceae
Regulator type: RNA regulatory element
Size: 4 genes in 1 operons
Method: comparative genomics reconstruction; positions are relative to the first gene's start codon

Regulated operons:
Operon leuA-leuB-leuC-leuD
  Element: GAAACACACTTACTT... at -173 (score 17.6)
  leuA (Sden_0334): 2-isopropylmalate synthase (EC 2.3.3.13)
  leuB (Sden_0335): 3-isopropylmalate dehydrogenase (EC 1.1.1.85)
  leuC (Sden_0336): 3-isopropylmalate dehydratase large subunit (EC 4.2.1.33)
  leuD (Sden_0337): 3-isopropylmalate dehydratase small subunit (EC 4.2.1.33)
